Pathway: L-histidine degradation into L-glutamate
Organism: Psychrobacter cryohalolentis (strain ATCC BAA-1226 / DSM 17306 / VKM B-2378 / K5)

Class: Amino-acid degradation

Sub-pathway: N-formimidoyl-L-glutamate from L-histidine
Step 1 of 3: Histidine ammonia-lyase, gene hutH (Pcryo_1932), UniProt Q1Q9E4, EC 4.3.1.3
  L-histidine = trans-urocanate + NH4(+) [RHEA:21232]
  Location: Cytoplasm
  Evidence for the pathway: by sequence model
Step 3 of 3: Imidazolonepropionase, gene hutI (Pcryo_1934), UniProt Q1Q9E2, EC 3.5.2.7
  4-imidazolone-5-propanoate + H2O = N-formimidoyl-L-glutamate [RHEA:23660]
  Cofactors: Zn(2+), Fe(3+)
  Location: Cytoplasm
  Evidence for the pathway: by sequence model

Sub-pathway: L-glutamate from N-formimidoyl-L-glutamate (hydrolase route)
Step 1 of 1: Formimidoylglutamase, gene hutG (Pcryo_1933), UniProt Q1Q9E3, EC 3.5.3.8
  N-formimidoyl-L-glutamate + H2O = formamide + L-glutamate [RHEA:22492]
  Cofactors: Mn(2+)
  Function: Catalyzes the conversion of N-formimidoyl-L-glutamate to L-glutamate and formamide.
  Evidence for the pathway: by sequence model
